Text mining of the figure suggests these Homo sapiens genes: TNF, CD40, ATM

Caption: The canonical, non-canonical and the atypical NF-κB signaling pathway. (A) In the canonical NF-κB signaling pathway lipopolysaccharides (LPS), tumor necrosis factor α (TNFα) orinterleukin-1 (IL-1) activate Toll-like receptors (TLRs), tumor necrosis factor receptor (TNFR) and interleukin-1 receptor (IL-1R), respectively. Through a variety of adapter proteins and signaling kinases this leads to an activation of IKKβ in the IKK complex, which can then phosphorylate IκBα on Serine residues S32 and S36. This phosphorylation is a prerequisite for its subsequent polyubiquitination, which in turn results in proteasomal degradation of IκBα. NF-κB homo- or heterodimers can then translocate to nucleus and activate target gene transcription. (B) In the non-canonical NF-κB signaling pathway, activation of B-cell activation factor (BAFFR), CD40, receptor activator for nuclear factor kappa B (RANK) or lymphtoxin β-receptor (LTβR), leads to activation of IKKα by the NF-κB-inducing kinase (NIK). IKKα can the phosphorylate p100 on serine residues S866 and S870. This phosphorylation leads to polyubiquitination of p100 and its subsequent proteasomal processing to p52.p52-RelB heterodimers can then activate transcription of target genes. (C) In the atypical NF-κB signaling pathway, genotoxic stress leads to a translocation of NEMO to the nucleus where it is sumoylated and subsequently ubiquitinated. This process is mediated by the ataxia telangiectasia mutated (ATM) checkpoint kinase. NEMO and ATM can then return to the cytosol where they activate IKKβ.
Paper: The complexity of NF-κB signaling in inflammation and cancer. Bastian Hoesel, et al. Mol Cancer. 2013;12:86-86. PMC3750319, Figure 2
Pathway figure: Canonical, non-canonical and the atypical NFKB signaling pathway
